7 reactions in ModelSEED biochemistry, ordered through shared intermediates.

1. rxn47526 | unnamed reaction | 5 NADPH + 4 S-Adenosyl-L-methionine + Acetyl-CoA + 6 H+ + 6 Malonyl-CoA + ACP <=> 5 H2O + 5 NADP + 7 CoA + 6 CO2 + 4 S-Adenosyl-homocysteine + CPD-18059
2. rxn44788 | unnamed reaction | ATP + NADPH + H+ + L-Homoserine + CPD-18059 <=> H2O + NADP + PPi + AMP + ACP + prefusarin
3. rxn44370 | unnamed reaction | NADPH + O2 + H+ + prefusarin => H2O + NADP + 20-hydroxy-prefusarin
4. rxn45776 | unnamed reaction | NADPH + O2 + H+ + 20-hydroxy-prefusarin => H2O + NADP + 20-hydroxy-13-14 epoxy-prefusarin
5. rxn43952 | unnamed reaction | NADPH + O2 + H+ + 20-hydroxy-13-14 epoxy-prefusarin => H2O + NADP + 20-hydroxy-fusarin
6. rxn42129 | unnamed reaction | 20-hydroxy-fusarin => carboxy-fusarin C
7. rxn48537 | unnamed reaction | S-Adenosyl-L-methionine + carboxy-fusarin C <=> S-Adenosyl-homocysteine + Fusarin C

Name of this MetaCyc pathway: fusarin C biosynthesis
Classes: Polyketide Biosynthesis; Secondary Metabolite Biosynthesis